Curated chemical-gene interactions, Comparative Toxicogenomics Database
Organism: organism not stated

Interactions in context:
- ACO2 protein results in increased reduction of the compound (PMID 12548706)
- AMN protein results in increased reduction of the compound (PMID 12548706)
- BDNF protein results in increased reduction of the compound (PMID 12548706)

Compound: thiazolyl blue (MeSH C022616)
